MNXR196772: reaction in the MetaNetX namespace

Reaction: UDP + H(+) + glucosyl-(heptosyl)3-glucosyluronate-Kdo2-lipid A-phosphate = UDP-alpha-D-glucuronate + glucosyl-(heptosyl)3-Kdo2-lipid A-phosphate
Mass and charge balanced.
Compounds:
- UDP (MNXM1102128; chebi:58223), C9H11N2O12P2, charge -3, SMILES O=C1C=CN([C@@H]2O[C@H](COP(=O)([O-])OP(=O)([O-])[O-])[C@@H](O)[C@H]2O)C(=O)N1
- H(+) (MNXM1; mnx:PROTON), H, charge 1, SMILES [H+]
- glucosyl-(heptosyl)3-glucosyluronate-Kdo2-lipid A-phosphate (MNXM729122; metacycM:CPD-15237), C143H248N2O71P3, charge -9, SMILES CCCCCCCCCCCCCC(=O)O[C@H](CCCCCCCCCCC)CC(=O)O[C@@H]1[C@@H](NC(=O)C[C@@H](CCCCCCCCCCC)OC(=O)CCCCCCCCCCC)[C@H](OC[C@H]2O[C@H](OP(=O)([O-])[O-])[C@H](NC(=O)C[C@H](O)CCCCCCCCCCC)[C@@H](OC(=O)C[C@H](O)CCCCCCCCCCC)[C@@H]2O)O[C@H](CO[C@]2(C(=O)[O-])C[C@@H](O[C@]3(C(=O)[O-])C[C@@H](O)[C@@H](O)[C@@H]([C@H](O)CO)O3)[C@@H](O[C@H]3O[C@H]([C@@H](O)CO)[C@@H](OP(=O)([O-])[O-])[C@H](O[C@@H]4O[C@H]([C@H](O)CO[C@H]5O[C@H]([C@@H](O)CO[C@H]6O[C@H](C(=O)[O-])[C@@H](O)[C@H](O)[C@H]6O)[C@@H](O)[C@H](O)[C@@H]5O)[C@@H](O)[C@H](O[C@H]5O[C@H](CO)[C@@H](O)[C@H](O)[C@H]5O)[C@@H]4O)[C@@H]3O)[C@@H]([C@H](O)CO)O2)[C@H]1OP(=O)([O-])[O-]
- UDP-alpha-D-glucuronate (MNXM1104890; chebi:58052), C15H19N2O18P2, charge -3, SMILES O=C1C=CN([C@@H]2O[C@H](COP(=O)([O-])OP(=O)([O-])O[C@H]3O[C@H](C(=O)[O-])[C@@H](O)[C@H](O)[C@H]3O)[C@@H](O)[C@H]2O)C(=O)N1
- glucosyl-(heptosyl)3-Kdo2-lipid A-phosphate (MNXM1372561; seedM:cpd26540), C137H241N2O65P3, charge -8, SMILES CCCCCCCCCCCCCC(=O)O[C@H](CCCCCCCCCCC)CC(=O)O[C@@H]1[C@@H](NC(=O)C[C@@H](CCCCCCCCCCC)OC(=O)CCCCCCCCCCC)[C@H](OC[C@H]2O[C@H](OP(=O)([O-])[O-])[C@H](NC(=O)C[C@H](O)CCCCCCCCCCC)[C@@H](OC(=O)C[C@H](O)CCCCCCCCCCC)[C@@H]2O)O[C@H](CO[C@]2(C(=O)[O-])C[C@@H](O[C@]3(C(=O)[O-])C[C@@H](O)[C@@H](O)[C@@H]([C@H](O)CO)O3)[C@@H](O[C@H]3O[C@H]([C@@H](O)CO)[C@@H](OP(=O)([O-])[O-])[C@H](O[C@@H]4O[C@H]([C@H](O)CO[C@H]5O[C@H]([C@@H](O)CO)[C@@H](O)[C@H](O)[C@@H]5O)[C@@H](O)[C@H](O[C@H]5O[C@H](CO)[C@@H](O)[C@H](O)[C@H]5O)[C@@H]4O)[C@@H]3O)[C@@H]([C@H](O)CO)O2)[C@H]1OP(=O)([O-])[O-]

The same reaction in each source database:
- ModelSEED rxn42235: UDPglucuronate + glucosyl-(heptosyl)3-Kdo2-lipid A-phosphate = UDP + glucosyl-(heptosyl)3-glucosyluronate-Kdo2-lipid A-phosphate
